Relations of Homo sapiens OPRK1 in Comparative Toxicogenomics Database, through Pathway Commons
This database curates links between chemicals and genes. Its gene-to-gene pairs are inferred by rule, often only because both genes are linked to the same chemical, so the cited papers may not show a direct effect.

OPRK1 has its expression controlled by NOG [PMID 27188386].
OPRK1 is affected by 17beta-estradiol [PMID 20660070]; 2,3,7,8-tetrachlorodibenzodioxine [PMID 19684285]; 2-naphthylamine [PMID 18247414]; 4,4'-sulfonyldiphenol [PMID 31601247]; 7-Hydroxymitragynine [PMID 27192616]; Bardoxolone methyl [PMID 28790194]; CGP 52608 [PMID 28238834]; Mitragynine [PMID 27192616]; Nalmefene; Nicotine [PMID 18247414]; U50488; U69593; aflatoxin B1 [PMID 27153756]; all-trans-retinoic acid [PMID 21934132]; benzo[a]pyrene [PMID 18247414, 21839799, 27901495]; buprenorphine [PMID 21866885]; cadmium atom [PMID 35301059]; celastrol [PMID 17010675]; cycloheximide [PMID 19684285]; dorsomorphin [PMID 27188386]; dynorphin A [PMID 26476280]; entinostat [PMID 27188386]; ethanol [PMID 17934066]; folic acid [PMID 21867686]; fomepizole [PMID 17934066].
OPRK1 is affected by gedunin [PMID 17010675]; methotrexate [PMID 17400583]; methylmercury chloride [PMID 28001369]; morphine [PMID 26476280]; panobinostat [PMID 26272509, 27188386]; progesterone [PMID 20660070]; trichostatin A [PMID 24935251, 26272509, 27188386]; valproic acid [PMID 23179753, 24935251, 25192806, 25979313, 26272509, 27188386 and 2 more]; vorinostat [PMID 26272509, 27188386].
OPRK1 is in a complex with RORA.